Organism: Homo sapiens
Source: CORUM
Cell line: in vitro, human heart cDNA library
Purification: two hybrid
Reference: PMID 11046156

Subunits (2):
- FHL2 (four and a half LIM domains 2): Four and a half LIM domains protein 2
- FHL3 (four and a half LIM domains 3): Four and a half LIM domains protein 3

Complex: FHL2-FHL3 complex
Functions: regulation of DNA-templated transcription
